# Keap1-Nrf2 complex

Organism: Mus musculus
Source: CORUM
Cell line: HEK 293T cells
Purification: anti bait coimmunoprecipitation
Reference: PMID 17903176

The authors described that the electrophilic stress does not disrupt the association of Keap1 and Nrf2, but rather it represses Keap1-mediated ubiquitination of Nrf2.

Subunits (2):
- Keap1 (kelch-like ECH-associated protein 1): Kelch-like ECH-associated protein 1
- Nfe2l2 (nuclear factor, erythroid derived 2, like 2): Nuclear factor erythroid 2-related factor 2

Functions: proteasome-mediated ubiquitin-dependent protein catabolic process; response to reactive oxygen species; cytoplasm
